SynGO synapse annotation of Cyld
Organism: Rattus norvegicus
Type: Gene Ontology causal activity model
Rationale: Fig. 1 A shows by immunogold EM localization that the CYLD protein is localized in the postsynaptic density. Immunoreactivity increases after 2 min of NMDA treatment.. Experimental description: Hippocampal cells from 21-day embryonic Sprague-Dawley rats were dissociated and grown on a glial cell layer as ... for 3-4 weeks (p.2) Antibodies to CYLD: rabbit polyclonal (1:250 for Western blots, 1:100 for EM) is from Sigma (SAB4200060) and mouse monoclonal (E-4) used for immunoprecipitation is from Santa Cruz (sc-74434)

Annotated activities:
1. activity of Cyld [cell-based assay, electron microscopy, immunodetection assay: PMID 24614225]
   occurs in: postsynaptic density (part of glutamatergic synapse (part of hippocampal formation)) [PMID 24614225]

Gene products: Cyld